PAR-3-PKCz-Tiam2 complex
Organism: Rattus norvegicus
Source: CORUM 5.0

Subunits:
1. Pard3
2. Prkcz
3. Tiam2